Pathway figure: Activation of stress signalling pathways in the liver of sows during lactation
Paper: The stress signalling pathway nuclear factor E2-related factor 2 is activated in the liver of sows during lactation. Susann Rosenbaum, et al. Acta Vet Scand. 2012;54(1):59-59. PMC3502514, F1
Automatic matches of the figure's words to Homo sapiens gene names (unchecked): UGT1A1, GPX1, PRDX6, TXNRD1, HP, FGG, CFB, CRP

Caption: Activation of stress signalling pathways in the liver of sows during lactation. Activation of Nrf2 and NF-κB during lactation is mediated by various stimuli including reactive oxygen species (ROS), bacterial lipopolysaccharide (LPS) and cytokines, which are known activators of both, Nrf2 and NF-κB. Activation of Nrf2 leads to up-regulation of classical Nrf2 target genes such as glutathione peroxidase 1 (encoded by GPX1), superoxide dismutase (encoded by SOD) and cytoprotective proteins [heme oxygenase 1 (encoded by HO-1), NAD(P)H dehydrogenase, quinone 1 (encoded by NQO1), peroxiredoxin 6 (encoded by PRDX6), thioredoxin reductase 1 (encoded by TXNRD1), glucuronosyltransferase 1 family, and polypeptide A1 (encoded by UGT1A1)]. Acivation of NF-κB results in the induction of acute phase proteins such as haptoglobin (encoded by HP), fibrinogen γ (encoded by FGG), complement factor B (encoded by CFB), C-reactive protein (encoded by CRP) and lipopolysaccharide-binding protein (encoded by LBP). Activation of stress signalling pathways during lactation in sows might be interpreted as a physiologic means to counteract the inflammatory process and to protect the liver against deleterious effects of inflammatory signals and ROS, which are released at elevated levels as a consequence of the metabolic and immunologic adaptations occurring during the transition from pregnancy to lactation.
